Nitrogen Metabolism in Geobacter metallireducens
Subsystem of Feist2014 - Geobacter metallireducens GS-15 metabolism (BioModels MODEL2204190002), a genome-scale metabolic model of Geobacter metallireducens. It holds 11 reactions and 27 genes.

1. agmatine deaminase (AGMDA), EC 3.5.3.12
   Agmatine + H2O -> N-Carbamoylputrescine + H+ + Ammonium  (cytosol)
   Genes: Gmet_0711

2. N-carbamoylputrescine amidohydrolase (CBPAH), EC 3.5.1.53
   N-Carbamoylputrescine + 2 H+ + 2 H2O -> Bicarbonate + Ammonium + Putrescine  (cytosol)
   Genes: Gmet_0710

3. Nitrate reductase (Menaquinol-8) (periplasm) (NO3R2pp)
   2 H+ [cytosol] + Menaquinol 8 [cytosol] + Nitrate [cytosol] -> H2O [cytosol] + Menaquinone 8 [cytosol] + Nitrite [cytosol] + 2 H+ [periplasm]
   Genes: (Gmet_0328 and Gmet_0329 and Gmet_0330 and Gmet_0332 and Gmet_0331) or (Gmet_1019 and Gmet_1020 and Gmet_1021 and Gmet_1022 and Gmet_0331)

4. Nitrate reductase (Cytochrome c) periplasmic (NO3R3pp)
   2 Ferrocytochrome C [cytosol] + 4 H+ [cytosol] + Nitrate [cytosol] -> 2 Ferricytochrome c [cytosol] + H2O [cytosol] + Nitrite [cytosol] + 2 H+ [periplasm]
   Genes: (Gmet_0328 and Gmet_0329 and Gmet_0330 and Gmet_0332 and Gmet_0331) or (Gmet_1019 and Gmet_1020 and Gmet_1021 and Gmet_1022 and Gmet_0331)

5. Nitric oxide reductase (rubredoxin) (NORRDX)
   2 H+ + 2 Nitric oxide + 2 rubredoxin reduced -> H2O + Nitrous oxide + 2 rubredoxin oxidized  (cytosol)
   Genes: (Gmet_3171 and Gmet_3243) or (Gmet_3241 and Gmet_3243)

6. nitrous oxide reductase (nadh) (N2OR), EC 1.7.99.6
   H+ + Nitrous oxide + NADH -> H2O + nitrogen + NAD+  (cytosol)
   Genes: Gmet_2834

7. nitrogenase (NIT1b), EC 1.18.6.1
   16 ATP + 4 ferredoxin (reduced form 4:2) + 16 H2O + nitrogen -> 16 ADP + 4 ferredoxin (oxidized form 4:2) + 6 H+ + H2 + 2 Ammonium + 16 Phosphate  (cytosol)
   Genes: Gmet_0672 and Gmet_0673 and Gmet_0663 and Gmet_0669 and Gmet_0662 and Gmet_0664 and Gmet_0671

8. Nitric Oxide reductase (cytochrome b) periplasmic (NORZpp)
   Menaquinol 8 [cytosol] + 2 Nitric oxide [periplasm] -> Menaquinone 8 [cytosol] + H2O [periplasm] + Nitrous oxide [periplasm]
   Genes: Gmet_3493

9. 2-nitropropane dioxygenase (NPPDO), EC 1.13.11.32
   2 2-Nitropropane + O2 -> 2 Acetone + 2 H+ + 2 Nitrite  (cytosol)
   Genes: Gmet_1293

10. nitrite Reductase (Menaquinole-8, periplasm) (NTRIR4pp)
   3 Menaquinol 8 [cytosol] + 2 H+ [periplasm] + Nitrite [periplasm] -> 3 Menaquinone 8 [cytosol] + 2 H2O [periplasm] + Ammonium [periplasm]
   Genes: (Gmet_0294 and Gmet_0295) or (Gmet_0296 and Gmet_0295)

11. nitrite reductase (cytochrome) periplasmic (NTRIRfcpp), EC 1.7.2.1
   8 H+ + Nitrite + 6 Periplasmic cytochromes c type - reduced -> 2 H2O + Ammonium + 6 Periplasmic cytochromes c type oxidized  (periplasm)
   Genes: Gmet_0294 or Gmet_0296

Genes: Gmet_0711, Gmet_0710, Gmet_2834, Gmet_0672, Gmet_0673, Gmet_0663, Gmet_0669, Gmet_0662, Gmet_0664, Gmet_0671, Gmet_0328, Gmet_0329, Gmet_0330, Gmet_0332, Gmet_0331, Gmet_1019, Gmet_1020, Gmet_1021, Gmet_1022, Gmet_3171, Gmet_3243, Gmet_3241, Gmet_3493, Gmet_1293, Gmet_0294, Gmet_0295, Gmet_0296